hsa-miR-3939
Homo sapiens, miRTarBase

Content: experimentally tested microRNA to target interactions; genes are those of the organism named

Weak evidence from HITS-CLIP, PMID 23824327 (10):
HPS4 LHFPL3 ELK4 PRMT8 SIK1 INKA2 GRN CRY2 PKP1 COL8A1

Weak evidence from PAR-CLIP, PMID 26701625 (1):
KDM2A
